Reaction: 5'-deoxyadenosine + CO2 + 4-Demethylwyosine in tRNA(Phe) + L-methionine + H2O = S-adenosyl-L-methionine + N1-Methylguanine in tRNA(Phe) + pyruvate
Mass and charge balanced.
Compounds:
- 5'-deoxyadenosine (MNXM1103313; chebi:17319), C10H13N5O3, charge 0, SMILES C[C@H]1O[C@@H](N2C=NC3=C2N=CN=C3N)[C@H](O)[C@@H]1O
- CO2 (MNXM13; chebi:16526), CO2, charge 0, SMILES O=C=O
- 4-Demethylwyosine in tRNA(Phe) (MNXM147824; keggC:C20691), C23H32N5O20P3*2, charge 0, SMILES [*][C@@H]1O[C@H](COP(=O)(O)O[C@H]2[C@@H](O)[C@H](N3C=NC4=C3NC3=NC(C)=CN3C4=O)O[C@@H]2COP(=O)(O)O[C@H]2[C@@H](O)[C@H]([*])O[C@@H]2COP(=O)(O)O)[C@@H](O)[C@H]1O
- L-methionine (MNXM738804; chebi:57844), C5H11NO2S, charge 0, SMILES CSCC[C@H]([NH3+])C(=O)[O-]
- H2O (WATER; mnx:WATER), H2O, charge 0, SMILES [H]O[H]
- S-adenosyl-L-methionine (MNXM1363767; chebi:59789), C15H23N6O5S, charge 1, SMILES C[S+](CC[C@H]([NH3+])C(=O)[O-])C[C@H]1O[C@@H](N2C=NC3=C2N=CN=C3N)[C@H](O)[C@@H]1O
- N1-Methylguanine in tRNA(Phe) (MNXM149127; keggC:C20688), C21H32N5O20P3*2, charge 0, SMILES [*][C@@H]1O[C@H](COP(=O)(O)O[C@H]2[C@@H](O)[C@H](N3C=NC4=C3N=C(N)N(C)C4=O)O[C@@H]2COP(=O)(O)O[C@H]2[C@@H](O)[C@H]([*])O[C@@H]2COP(=O)(O)O)[C@@H](O)[C@H]1O
- pyruvate (MNXM23; chebi:15361), C3H3O3, charge -1, SMILES CC(=O)C(=O)[O-]

The same reaction in each source database:
- KEGG: N1-Methylguanine in tRNA(Phe) + Pyruvate + S-Adenosyl-L-methionine <=> 4-Demethylwyosine in tRNA(Phe) + L-Methionine + 5'-Deoxyadenosine + CO2 + H2O

Names: tRNA(Phe)-N1-methylguanine,pyruvate acetaldehyde-lyase [tRNA(Phe)-4-demethylwyosine-forming, decarboxylating, dehydrating]; tRNA 4-demethylwyosine synthase (AdoMet-dependent)
EC numbers: 4.1.3.44 (tRNA 4-demethylwyosine synthase (AdoMet-dependent))
Source identifiers: KEGG R10552
MetaNetX MNXR113883
